DROSHA (Homo sapiens): relations recorded in Comparative Toxicogenomics Database
Pathway Commons computed the links between genes from records about chemicals. Many just mean that two genes share a chemical or a treatment in the cited papers.

DROSHA has its state changed by AQP7 [PMID 11972053, 32406909]; AQP9 [PMID 11972053, 19341753, 32406909]; AS3MT [PMID 28537708, 32406909]; CTSL [PMID 23968587, 32406909]; GSTO1 [PMID 16930657, 32406909]; PNP [PMID 12928150, 19248796, 32406909]; SLCO1B1 [PMID 16479312, 32406909].
DROSHA is affected by (-)-epigallocatechin 3-gallate [PMID 22079256]; 2-methylcholine [PMID 21179406]; 5-chloro-7-iodoquinolin-8-ol [PMID 22415087]; Arsenic [PMID 25304211]; FR900359 [PMID 37730182]; Monobutylphthalate [PMID 35861251]; N(alpha)-methyl-L-tryptophan [PMID 31054353]; Resveratrol [PMID 23557933]; acrolein [PMID 32699268, 32845096]; all-trans-retinoic acid [PMID 33167477]; alpha-pinene [PMID 32699268]; arsenite(3-) [PMID 32406909]; bisphenol A [PMID 26063408, 28483554, 29275510, 33221593, 37761913]; butanal [PMID 26079696]; carvedilol [PMID 24334028]; chromium(6+) [PMID 30690063]; copper(II) sulfate [PMID 19549813, 19789285]; coumarin [PMID 35688186]; dicrotophos [PMID 28302478]; doxorubicin [PMID 29803840]; mono(2-ethylhexyl) phthalate [PMID 35861251]; monobenzyl phthalate [PMID 35861251]; monoethyl phthalate [PMID 35861251]; ozone [PMID 32699268, 32845096]; paracetamol [PMID 22230336, 33387578].
DROSHA is affected by potassium chromate [PMID 22079256, 22714537]; quercetin [PMID 21632981]; ribonucleotide; valproic acid [PMID 25979313, 29154799]; volatile organic compound [PMID 32699268]; zinc dichloride [PMID 22415087].
DROSHA is in a complex with ARRB1; G3BP1.